RHEA:72403: urate(in) + 2-oxoglutarate(out) = urate(out) + 2-oxoglutarate(in)

Left side:
- urate [7,9-dihydro-1H-purine-2,6,8(3H)-trione] (inside): CHEBI:17775; formula C5H4N4O3, charge 0; SMILES O=c1[nH]c(=O)c2[nH]c(=O)[nH]c2[nH]1
- 2-oxoglutarate [2-oxoglutarate(2−)] (outside): CHEBI:16810; formula C5H4O5, charge -2; SMILES O=C([O-])CCC(=O)C(=O)[O-]
Right side:
- urate [7,9-dihydro-1H-purine-2,6,8(3H)-trione] (outside): CHEBI:17775; formula C5H4N4O3, charge 0; SMILES O=c1[nH]c(=O)c2[nH]c(=O)[nH]c2[nH]1
- 2-oxoglutarate [2-oxoglutarate(2−)] (inside): CHEBI:16810; formula C5H4O5, charge -2; SMILES O=C([O-])CCC(=O)C(=O)[O-]
Reaction SMILES (left to right): O=C1NC(=O)C2=C(N1)NC(=O)N2.O=C([O-])CCC(=O)C(=O)[O-]>>O=C1NC(=O)C2=C(N1)NC(=O)N2.O=C([O-])CCC(=O)C(=O)[O-]
Status: approved, transport across a membrane, chemically balanced.
Specific form of: urate(out) + a dicarboxylate(in) = urate(in) + a dicarboxylate(out) (RHEA:76135)

Enzymes curated in Swiss-Prot (7 proteins, 7 organisms):
- Homo sapiens (Human): SLC22A8, Organic anion transporter 3 (Q8TCC7; experimental; PMID:14586168)
- Macaca fascicularis (Crab-eating macaque) (Cynomolgus monkey): SLC22A8, Organic anion transporter 3 (Q4W8A2; by similarity)
- Mus musculus (Mouse): Slc22a8, Organic anion transporter 3 (O88909; by similarity)
- Oryctolagus cuniculus (Rabbit): SLC22A8, Organic anion transporter 3 (Q8HY24; by similarity)
- Pongo abelii (Sumatran orangutan) (Pongo pygmaeus abelii): SLC22A8, Organic anion transporter 3 (Q5R9C4; by similarity)
- Rattus norvegicus (Rat): Slc22a8, Organic anion transporter 3 (Q9R1U7; by similarity)
- Sus scrofa (Pig): SLC22A8, Organic anion transporter 3 (Q70BM6; by similarity)

Literature: PMID:14586168
